Curated chemical-gene interactions, Comparative Toxicogenomics Database
Organism: organism not stated

The compound results in decreased activity of protein:
- GSK3B (PMID 18624906)

Compound: 6-bromoindirubin-3'-oxime (MeSH C483321)
